Curated chemical-gene interactions, Comparative Toxicogenomics Database
Organism: Cavia porcellus

The compound results in increased phosphorylation of protein:
- NCF1 (PMID 7575484)

Interactions in context:
- ML 7 inhibits the reaction [the compound results in increased phosphorylation of NCF1 protein] (PMID 7575484)

Compound: Tetradecanoylphorbol Acetate (MeSH D013755)
